Organism: Shewanella putrefaciens CN-32
Source: RegPrecise 3
Regulator type: Transcription factor
Regulation mode: repressor
Size: 5 genes in 2 operons
Method: comparative genomics reconstruction; positions are relative to the first gene's start codon

Regulated operons:
- nrdD-nrdG. Sites: ACGCTATATATTGTGC at -79 (score 4.4); TCACTATATGTAGTGT at -48 (score 5.2). Genes: nrdD (Sputcn32_1540): Ribonucleotide reductase of class III (anaerobic), large subunit (EC 1.17.4.2); nrdG (Sputcn32_1541): Ribonucleotide reductase of class III (anaerobic), activating protein (EC 1.97.1.4).
- nrdA-nrdB-SO2417. Sites: CCTCACTATCTTGTAT at -202 (score 3.7); ACACCATATCTTGTGT at -171 (score 5). Genes: nrdA (Sputcn32_2073): Ribonucleotide reductase of class Ia (aerobic), alpha subunit (EC 1.17.4.1); nrdB (Sputcn32_2074): Ribonucleotide reductase of class Ia (aerobic), beta subunit (EC 1.17.4.1); SO2417 (Sputcn32_2075): Ferredoxin.

Regulon: NrdR regulon
Biological process: Deoxyribonucleotide biosynthesis
Effector: Deoxyribonucleotides
Regulator family: NrdR
Regulator locus tag: Sputcn32_2779
Regulog: NrdR - Shewanellaceae
